CPD-18209 (cpd36414) in ModelSEED biochemistry

formula C29H39N2O16PRS, charge -2; SMILES *[NH2+][C@@H](COP(=O)([O-])OCC(C)(C)[C@@H](O)C(=O)NCCC(=O)NCCSC(=O)CC(=O)CC(=O)CC(=O)CC(=O)CC(=O)CC(=O)CC(=O)CC(C)=O)C(*)=O

Synonyms: a nonadecane-2,4,6,8,10,12,14,16,18-nononyl-ACP; a nonadecane-2,4,6,8,10,12,14,16,18-nononyl-[acp]

MetaCyc CPD-18209

Formed in:
- 8 H+ + 9 Malonyl-CoA + ACP <=> 9 CoA + 9 CO2 + CPD-18209 (rxn43501)
Consumed in:
- CPD-18209 <=> 2 H2O + CPD-18266 (rxn42562)
- CPD-18209 <=> 3 H2O + ACP + 3,8,10,11-tetrahydroxy-1-methyl-12H-benzo[b]xanthen-12-one (rxn44447)